bisphenol A
Phalacrocorax auritus, Comparative Toxicogenomics Database, MeSH C006780

Effects on cell and tissue processes:
- bisphenol A results in decreased cell population proliferation, in Embryo, Nonmammalian, Hepatocytes, Cells, Cultured (PMID 26894911)
